Equation: 9H-fluoren-9-ol + NADP(+) = 9H-fluoren-9-one + NADPH + H(+)
Left side:
- 9H-fluoren-9-ol [fluoren-9-ol]: CHEBI:16904; formula C13H10O, charge 0; SMILES OC1c2ccccc2-c2ccccc21
- NADP(+) [NADP(3−)]: CHEBI:58349; formula C21H25N7O17P3, charge -3; SMILES NC(=O)c1ccc[n+]([C@@H]2O[C@H](COP(=O)([O-])OP(=O)([O-])OC[C@H]3O[C@@H](n4cnc5c(N)ncnc54)[C@H](OP(=O)([O-])[O-])[C@@H]3O)[C@@H](O)[C@H]2O)c1
Right side:
- 9H-fluoren-9-one [fluoren-9-one]: CHEBI:17922; formula C13H8O, charge 0; SMILES O=C1c2ccccc2-c2ccccc21
- NADPH [NADPH(4−)]: CHEBI:57783; formula C21H26N7O17P3, charge -4; SMILES NC(=O)C1=CN([C@@H]2O[C@H](COP(=O)([O-])OP(=O)([O-])OC[C@H]3O[C@@H](n4cnc5c(N)ncnc54)[C@H](OP(=O)([O-])[O-])[C@@H]3O)[C@@H](O)[C@H]2O)C=CC1
- H(+) [hydron]: CHEBI:15378; formula H, charge 1; SMILES [H+]
Reaction SMILES (left to right): OC1C2=C(C=CC=C2)C2=C/C=C\C=C\21.NC(=O)C1=CC=C[N+]([C@@H]2O[C@H](COP(=O)([O-])OP(=O)([O-])OC[C@H]3O[C@@H](N4C=NC5=C4N=CN=C5N)[C@H](OP(=O)([O-])[O-])[C@@H]3O)[C@@H](O)[C@H]2O)=C1>>O=C1C2=C(C=CC=C2)C2=C1/C=C\C=C/2.NC(=O)C1=CN([C@@H]2O[C@H](COP(=O)([O-])OP(=O)([O-])OC[C@H]3O[C@@H](N4C=NC5=C4N=CN=C5N)[C@H](OP(=O)([O-])[O-])[C@@H]3O)[C@@H](O)[C@H]2O)C=CC1.[H+]
Status: approved, chemically balanced.
Specific form of: a secondary alcohol + NADP(+) = a ketone + NADPH + H(+) (RHEA:19257)

Enzymes curated in Swiss-Prot (1 proteins, 1 organisms):
- Terrabacter sp. (strain DBF63): flnB (Q93UV4; experimental; PMID:15317800)

Literature: PMID:1444405, PMID:15317800, PMID:9055403

Enzyme classification: EC 1.1.1.256, fluoren-9-ol dehydrogenase
Gene Ontology function: GO:0004090 carbonyl reductase (NADPH) activity
Cross-references: MetaCyc 9-FLUORENOL-DEHYDROGENASE-RXN; KEGG R05350
Rhea entry RHEA:12212.
